hexan-1-ol + acetyl-CoA = hexyl acetate + CoA
Rhea reaction RHEA:65460

Left side:
- hexan-1-ol: CHEBI:87393; formula C6H14O, charge 0; SMILES CCCCCCO
- acetyl-CoA [acetyl-CoA(4−)]: CHEBI:57288; formula C23H34N7O17P3S, charge -4; SMILES CC(=O)SCCNC(=O)CCNC(=O)[C@H](O)C(C)(C)COP(=O)([O-])OP(=O)([O-])OC[C@H]1O[C@@H](n2cnc3c(N)ncnc32)[C@H](O)[C@@H]1OP(=O)([O-])[O-]
Right side:
- hexyl acetate: CHEBI:87510; formula C8H16O2, charge 0; SMILES CCCCCCOC(C)=O
- CoA [coenzyme A(4−)]: CHEBI:57287; formula C21H32N7O16P3S, charge -4; SMILES CC(C)(COP(=O)([O-])OP(=O)([O-])OC[C@H]1O[C@@H](n2cnc3c(N)ncnc32)[C@H](O)[C@@H]1OP(=O)([O-])[O-])[C@@H](O)C(=O)NCCC(=O)NCCS
Reaction SMILES (left to right): CCCCCCO.CC(=O)SCCNC(=O)CCNC(=O)[C@H](O)C(C)(C)COP(=O)([O-])OP(=O)([O-])OC[C@H]1O[C@@H](N2C=NC3=C2N=CN=C3N)[C@H](O)[C@@H]1OP(=O)([O-])[O-]>>CCCCCCOC(C)=O.CC(C)(COP(=O)([O-])OP(=O)([O-])OC[C@H]1O[C@@H](N2C=NC3=C2N=CN=C3N)[C@H](O)[C@@H]1OP(=O)([O-])[O-])[C@@H](O)C(=O)NCCC(=O)NCCS
Status: approved, chemically balanced.
Gene Ontology function: GO:0004026 alcohol O-acetyltransferase activity
Specific form of: an aliphatic alcohol + acetyl-CoA = an acetyl ester + CoA (RHEA:17229)

Enzymes curated in Swiss-Prot (2 proteins, 1 organisms):
- Malus domestica (Apple) (Pyrus malus): AAT1GSA, Alcohol acyl transferase 1 allele GSa (A0A498KFL4; physiological direction left-to-right; experimental; PMID:24661745); AAT1RGA, Alcohol acyl transferase 1 allele RGa (Q64FJ6; physiological direction left-to-right; experimental; PMID:15955071, PMID:24661745)

Literature: PMID:19691320, PMID:24661745, PMID:15955071
